# DYRK2
Organism: Homo sapiens

Complexes listed under this subunit:
1. DYRK2 x2 [PDB; PDB:8hlt, PDB:5lxd, PDB:5lxc, PDB:7ejv, PDB:5ztn]